GPCPD1 (Homo sapiens): relations recorded in Comparative Toxicogenomics Database
Pathway Commons computed the links between genes from records about chemicals. Many just mean that two genes share a chemical or a treatment in the cited papers.

GPCPD1 has its expression controlled by INS [PMID 28628672]; NOG [PMID 27188386].
GPCPD1 is affected by 17beta-estradiol [PMID 31614463]; 3-isobutyl-1-methyl-7H-xanthine [PMID 28628672]; Arsenic [PMID 25304211]; Copper [PMID 20971185]; FR900359 [PMID 37730182]; Lactic Acid [PMID 30851411]; acrylamide [PMID 28959563, 30807115, 32763439]; all-trans-retinoic acid [PMID 33167477]; benzo[a]pyrene [PMID 19770486, 26238291]; bisphenol A [PMID 25047013, 25181051, 25594700, 28628672, 29275510, 30903817]; cadmium atom [PMID 24376830, 35301059]; carbamazepine [PMID 25979313]; cisplatin [PMID 27392435]; clothianidin [PMID 31626844]; copper(II) sulfate [PMID 19549813]; crocidolite asbestos [PMID 18687144]; cyclosporin A [PMID 20106945, 25562108, 27989131]; dexamethasone [PMID 28628672]; dorsomorphin [PMID 27188386]; doxorubicin [PMID 29803840]; ethanol [PMID 23378141]; ethyl methanesulfonate [PMID 23649840]; folic acid [PMID 21867686, 23378141, 25629700]; formaldehyde [PMID 20655997]; indometacin [PMID 28628672].
GPCPD1 is affected by leflunomide [PMID 28988120]; methyl methanesulfonate [PMID 23649840]; methylmercury chloride [PMID 23179753, 27188386]; nickel atom [PMID 24768652, 25583101]; ozone [PMID 35430440]; paracetamol [PMID 17562736, 21420995, 29067470]; perfluorononanoic acid [PMID 32588087]; phenylmercury acetate [PMID 26272509, 27188386]; prothioconazole [PMID 35048155]; resorcinol [PMID 22623647]; rotenone [PMID 29955902]; sodium arsenite [PMID 22714537]; sunitinib [PMID 31533062]; thimerosal [PMID 27188386]; urethane [PMID 28818685]; valproic acid [PMID 23179753, 25979313, 28001369].